Isoxicam (USAN/INN)
KEGG drug D04639
Also called: Maxicam (TN)

Properties
- Formula: C14H13N3O5S
- Exact mass: 335.0576
- Mol weight: 335.34

Efficacy
- Anti-inflammatory

Class
- Anti-inflammatory
- DG01504  Nonsteroidal anti-inflammatory drug (NSAID)
- DG01910  Anti-inflammatory drug, oxicams

Classification
- Drug groups > Anti-inflammatory > DG01504  Nonsteroidal anti-inflammatory drug (NSAID) > DG01910  Anti-inflammatory drug, oxicams

Comment
- Oxicams

Cross-references
- CAS: 34552-84-6
- PubChem: 47206482
- PDB-CCD: ICD[PDBj]
- LigandBox: D04639
- NIKKAJI: J19.470K
